SynGO synapse annotation of Ephb2
GO-CAM causal activity model. Organism: Rattus norvegicus.
Rationale: Fig. 1 shows that EphB2 and NMDA subunit GluN1 co-associate into a physical complex after heterologous expression and in rat cortex. Activation of EphB2 by aggregated ephrinB-Fc induces interaction and co-clustering of EphB2 with GluN1 in cultured cortical neurons (Fig. 2, 3). Other NMDAR subunits (GluN2A and GluN2B) co-cluster with EphB2 as well (Fig .4). Fig. 6 shows that treatment of cultured neurons with the EphB ligand EphrinB-Fc increases the number of NMDAR containing specializations, and the number of pre- and postsynaptic specializations in cultured neurons. Fig. 7 shows that elevating EphB2 in cultured neurons increases the number of NMDAR clusters along dendrites.. Experimental description: Cortical and hippocampal neurons were made from E17-E19 animals using previously described methods (Xia et al., 1996). Xia et al states use of rats for neuronal culture.

Annotated activities:
1. activity of Ephb2 [PMID 11136979]
   part of: postsynaptic membrane assembly (occurs in glutamatergic synapse (part of hippocampal formation)) [PMID 11136979]

Gene products: Ephb2